OR4F3 (olfactory receptor, family 4, subfamily F, member 3)
Signalling relations curated in SPIKE. Organism: Homo sapiens.

Member of: Olfactory receptors-F4 (family)